EC 3.4.21.59: Tryptase (BRENDA) (part 3 of 5)
Reaction: Preferential cleavage: Arg-/-, Lys-/-, but with additional information restricted specificity than trypsin

Burgess, L.E.; Newhouse, B.J.; Ibrahim, P.; Rizzi, J.; Kashem, M.A.; Hartman, A.; Brandhuber, B.J.; Wright, C.D.; Thomson, D.S.; Vigers, G.P.; Koch, K. Potent selective nonpeptidic inhibitors of human lung tryptase (1999), Proc. Natl. Acad. Sci. USA, 96, 8348-8352.
Organisms: Homo sapiens
Protein: human
Inhibitors (-): benzamidine
Localisation: secretory granule
Subunits: homotetramer
Application: medicine (potent and selective inhibitor of tryptase will be an essential tool to determine the role of tryptase in inflammation and other processes, tryptase plays a role in asthma and other allergic and inflammatory skin diseases like psoriasis and atopic dermatitis)
Names used: human lung tryptase

Chan, H.; Elrod, K.C.; Numerof, R.P.; Sideris, S.; Clark, J.M. Expression and characterization of recombinant mast cell tryptase (1999), Protein Expr. Purif., 15, 251-257.
Organisms: Homo sapiens
Substrates and products: fibrinogen + H2O -> fibrinogen fragments; N-p-tosyl-Gly-Pro-Lys-p-nitroanilide + H2O synthetic peptide substrate; products: (not stated)
Inhibitors (-): APC-1167; APC-366; Aprotinin weak inhibitor; BABIM; no inhibition of native or recombinant enzyme by soybean trypsin inhibitor SBTI; Pentamidine nonselective inhibitor
Localisation: secretory granule
Subunits: tetramer
Stability: stabilized by heparin proteoglycans
Cloning: cDNA cloned and expressed in the methylotrophic yeast Pichia pastoris as protryptase
Purification: recombinant enzyme
Names used: HMC-1 tryptase; Mast cell tryptase
KM (mM): 3.5 N-p-tosyl-Gly-Pro-Lys-p-nitroanilide pH 8.2, 22°C, recombinant tryptase; 4.2 N-p-tosyl-Gly-Pro-Lys-p-nitroanilide pH 8.2, 22°C, HMC-1 tryptase
Organism: human
kcat (1/s): 490 N-p-tosyl-Gly-Pro-Lys-p-nitroanilide pH 8.2, 22°C, recombinant tryptase; 540 N-p-tosyl-Gly-Pro-Lys-p-nitroanilide pH 8.2, 22°C, HMC-1 tryptase
Ki (mM): 0.0017 APC-366 pH 8.2, 22°C, recombinant tryptase; 0.0023 Pentamidine pH 8.2, 22°C, recombinant tryptase; 0.0025 BABIM pH 8.2, 22°C, recombinant tryptase; 0.0028 Pentamidine pH 8.2, 22°C; 0.0028 APC-366 pH 8.2, 22°C; 0.0046 BABIM pH 8.2, 22°C; 0.0092 APC-1167 pH 8.2, 22°C, recombinant tryptase; 0.0097 APC-1167 pH 8.2, 22°C; 0.25 Aprotinin pH 8.2, 22°C; 0.369 Aprotinin pH 8.2, 22°C, recombinant tryptase

Ma, Y.; Zhang, B.; Qian, R.; Lu, C.; Zhao, F.; Yin, L. Tryptase activates PKB in inflammatory reaction in ECV304 cells (2006), Biochim. Biophys. Acta, 1763, 313-321.
Organisms: Homo sapiens
Natural substrates and products: tryptase activates PKB in inflammatory reaction in ECV304 cells, tryptase can activate phosphoinositol-3-kinase/protein kinase B pathway and enhance IL-8 expression
Source tissue: ECV304 cell

Wong, T.; Groutas, C.S.; Mohan, S.; Lai, Z.; Alliston, K.R.; Vu, N.; Schechter, N.M.; Groutas, W.C. 1,2,5-Thiadiazolidin-3-one 1,1-dioxide-based heterocyclic sulfides are potent inhibitors of human tryptase (2005), Arch. Biochem. Biophys., 436, 1-7.
Organisms: Homo sapiens
Inhibitors (-): 1,2,5-thiadiazolidin-3-one 1,1-dioxide (1,2,5-zhiadiazolidin-3-one 1,1-dioxide-based heterocyclic sulfides are potent inhibitors)
Source tissue: lung

Sperandio, D.; Tai, V.W.; Lohman, J.; Hirschbein, B.; Mendonca, R.; Lee, C.S.; Spencer, J.R.; Janc, J.; Nguyen, M.; Beltman, J.; Sprengeler, P.; Scheerens, H.; Lin, T.; Liu, L.; Gadre, A.; Kellogg, A.; Green, M.J.; McGrath, M.E. Novel, potent, selective, and orally bioavailable human betaII-tryptase inhibitors (2006), Bioorg. Med. Chem. Lett., 16, 4085-4089.
Organisms: Canis lupus familiaris, Homo sapiens, Mus musculus, Rattus norvegicus
Inhibitors (-): benzyl((1S)-5-amino-1-[(5-(4-[(2,4-dichlorobenzyl)oxy]benzyl)-1,2,4-oxadiazol-3-yl)carbonyl]pentyl)carbamate [Homo sapiens]; benzyl((1S)-5-amino-1-[(5-(4-[(3,4-dichlorobenzyl)oxy]benzyl)-1,2,4-oxadiazol-3-yl)carbonyl]pentyl)carbamate [Homo sapiens]; benzyl((1S)-5-amino-1-[(5-(4-[(3,4-dimethoxybenzyl)oxy]benzyl)-1,2,4-oxadiazol-3-yl)carbonyl]pentyl)carbamate [Homo sapiens]; benzyl((1S)-5-amino-1-[(5-(4-[(3-chlorobenzyl)oxy]benzyl)-1,2,4-oxadiazol-3-yl)carbonyl]pentyl)carbamate [Homo sapiens]; benzyl((1S)-5-amino-1-[(5-(4-[(3-methoxybenzyl)oxy]benzyl)-1,2,4-oxadiazol-3-yl)carbonyl]pentyl)carbamate [Homo sapiens]; benzyl((1S)-5-amino-1-[(5-(4-[(4-chlorobenzyl)oxy]benzyl)-1,2,4-oxadiazol-3-yl)carbonyl]pentyl)carbamate [Homo sapiens]; benzyl((1S)-5-amino-1-[(5-(4-[(4-fluorobenzyl)oxy]benzyl)-1,2,4-oxadiazol-3-yl)carbonyl]pentyl)carbamate [Homo sapiens]; benzyl((1S)-5-amino-1-[(5-(4-[(4-methoxybenzyl)oxy]benzyl)-1,2,4-oxadiazol-3-yl)carbonyl]pentyl)carbamate [Homo sapiens]; benzyl((1S)-5-amino-1-[(5-benzyl-1,2,4-oxadiazol-3-yl)carbonyl]pentyl)carbamate [Homo sapiens]; benzyl((benzyl ((1S)-5-amino-1-[(5-(4-[(3,4-dimethoxybenzyl)oxy]benzyl)-1,2,4-oxadiazol-3-yl)carbonyl]pentyl)carbamate1S)-5-amino-1-[(5-(4-[(3-methoxybenzyl)oxy]benzyl)-1,2,4-oxadiazol-3-yl)carbonyl]pentyl)carbamate [Homo sapiens]; benzyl[(1S)-5-amino-1-((5-[3-(2-phenylethoxy)benzyl]-1,2,4-oxadiazol-3-yl)carbonyl)pentyl]carbamate [Homo sapiens]; benzyl[(1S)-5-amino-1-((5-[3-(3-phenylpropoxy)benzyl]-1,2,4-oxadiazol-3-yl)carbonyl)pentyl]carbamate [Homo sapiens]; benzyl[(1S)-5-amino-1-((5-[4-(2-phenylethoxy)benzyl]-1,2,4-oxadiazol-3-yl)carbonyl)pentyl]carbamate [Homo sapiens]; benzyl[(1S)-5-amino-1-((5-[4-(3-phenylpropoxy)benzyl]-1,2,4-oxadiazol-3-yl)carbonyl)pentyl]carbamate [Homo sapiens]; benzyl[(1S)-5-amino-1-((5-[4-(benzyloxy)benzyl]-1,2,4-oxadiazol-3-yl)carbonyl)pentyl]carbamate [Homo sapiens]; benzyl[(1S)-5-amino-1-((5-[4-(cyclohexylmethoxy)benzyl]-1,2,4-oxadiazol-3-yl)carbonyl)pentyl]carbamate [Homo sapiens]; benzyl[(1S)-5-amino-1-((5-[4-(naphthalen-1-ylmethoxy)benzyl]-1,2,4-oxadiazol-3-yl)carbonyl)pentyl]carbamate [Homo sapiens]; benzyl[(1S)-5-amino-1-((5-[4-(naphthalen-2-ylmethoxy)benzyl]-1,2,4-oxadiazol-3-yl)carbonyl)pentyl]carbamate [Homo sapiens]; ethyl[(1S)-5-amino-1-((5-[4-(2-phenylethoxy)benzyl]-1,2,4-oxadiazol-3-yl)carbonyl)pentyl]carbamate [Homo sapiens]
Ki: 0.0000054 mM for ethyl[(1S)-5-amino-1-((5-[4-(2-phenylethoxy)benzyl]-1,2,4-oxadiazol-3-yl)carbonyl)pentyl]carbamate [Homo sapiens]; 0.00001 mM for benzyl((1S)-5-amino-1-[(5-(4-[(3,4-dichlorobenzyl)oxy]benzyl)-1,2,4-oxadiazol-3-yl)carbonyl]pentyl)carbamate [Homo sapiens]; 0.000012 mM for benzyl[(1S)-5-amino-1-((5-[4-(2-phenylethoxy)benzyl]-1,2,4-oxadiazol-3-yl)carbonyl)pentyl]carbamate [Homo sapiens]; 0.000013 mM for benzyl((1S)-5-amino-1-[(5-(4-[(3-chlorobenzyl)oxy]benzyl)-1,2,4-oxadiazol-3-yl)carbonyl]pentyl)carbamate [Homo sapiens]; 0.000014 mM for benzyl((1S)-5-amino-1-[(5-(4-[(4-chlorobenzyl)oxy]benzyl)-1,2,4-oxadiazol-3-yl)carbonyl]pentyl)carbamate [Homo sapiens]; 0.000016 mM for benzyl((1S)-5-amino-1-[(5-(4-[(4-fluorobenzyl)oxy]benzyl)-1,2,4-oxadiazol-3-yl)carbonyl]pentyl)carbamate [Homo sapiens]; 0.000019 mM for benzyl((1S)-5-amino-1-[(5-(4-[(4-methoxybenzyl)oxy]benzyl)-1,2,4-oxadiazol-3-yl)carbonyl]pentyl)carbamate [Homo sapiens]; 0.000024 mM for benzyl((1S)-5-amino-1-[(5-(4-[(3,4-dimethoxybenzyl)oxy]benzyl)-1,2,4-oxadiazol-3-yl)carbonyl]pentyl)carbamate [Homo sapiens]; 0.000025 mM for benzyl[(1S)-5-amino-1-((5-[4-(3-phenylpropoxy)benzyl]-1,2,4-oxadiazol-3-yl)carbonyl)pentyl]carbamate [Homo sapiens]; 0.000027 mM for benzyl[(1S)-5-amino-1-((5-[4-(naphthalen-2-ylmethoxy)benzyl]-1,2,4-oxadiazol-3-yl)carbonyl)pentyl]carbamate [Homo sapiens]; 0.000041 mM for benzyl((1S)-5-amino-1-[(5-(4-[(3-methoxybenzyl)oxy]benzyl)-1,2,4-oxadiazol-3-yl)carbonyl]pentyl)carbamate [Homo sapiens]; 0.000078 mM for benzyl[(1S)-5-amino-1-((5-[4-(naphthalen-1-ylmethoxy)benzyl]-1,2,4-oxadiazol-3-yl)carbonyl)pentyl]carbamate [Homo sapiens]; 0.000096 mM for benzyl((1S)-5-amino-1-[(5-(4-[(2,4-dichlorobenzyl)oxy]benzyl)-1,2,4-oxadiazol-3-yl)carbonyl]pentyl)carbamate [Homo sapiens]; 0.00012 mM for benzyl[(1S)-5-amino-1-((5-[3-(3-phenylpropoxy)benzyl]-1,2,4-oxadiazol-3-yl)carbonyl)pentyl]carbamate [Homo sapiens]; 0.00018 mM for benzyl[(1S)-5-amino-1-((5-[4-(benzyloxy)benzyl]-1,2,4-oxadiazol-3-yl)carbonyl)pentyl]carbamate [Homo sapiens]; 0.00036 mM for benzyl[(1S)-5-amino-1-((5-[3-(2-phenylethoxy)benzyl]-1,2,4-oxadiazol-3-yl)carbonyl)pentyl]carbamate [Homo sapiens]; 0.0011 mM for benzyl[(1S)-5-amino-1-((5-[4-(cyclohexylmethoxy)benzyl]-1,2,4-oxadiazol-3-yl)carbonyl)pentyl]carbamate [Homo sapiens]; 0.0027 mM for benzyl((1S)-5-amino-1-[(5-benzyl-1,2,4-oxadiazol-3-yl)carbonyl]pentyl)carbamate [Homo sapiens]
Names used: betaII-tryptase [Mus musculus, Homo sapiens, Rattus norvegicus, Canis lupus familiaris]

Vliagoftis, H.; Lacy, P.; Luy, B.; Adamko, D.; Hollenberg, M.; Befus, D.; Moqbel, R. Mast cell tryptase activates peripheral blood eosinophils to release granule-associated enzymes (2004), Int. Arch. Allergy Immunol., 135, 196-204.
Organisms: Homo sapiens
Source tissue: mast cell mast cell tryptase activates peripheral blood eosinophils to release granule-associated enzymes

Yuan, J.; Beltman, J.; Gjerstad, E.; Nguyen, M.T.; Sampang, J.; Chan, H.; Janc, J.W.; Clark, J.M. Expression and characterization of recombinant gamma-tryptase (2006), Protein Expr. Purif., 49, 47-54.
Organisms: Homo sapiens
Localisation: cell surface of degranulated mast cells; membrane bound to; secretory granule
Source tissue: mast cell
Cloning: expression of gamma-tryptase as either a soluble, single-chian enzyme with a C-terminal His tag or as a soluble pseudozymogen activated by enterokinase cleavage to form a two-chain protein with an N-terminal His tag. Both recombinant proteins are expressed at high levels in Pichia pastoris
Names used: gamma-tryptase

Caughey, G.H. Mast cell tryptases and chymases in inflammation and host defense (2007), Immunol. Rev., 217, 141-154.
Organisms: Homo sapiens, Mus musculus
Protein: several enzyme forms [Homo sapiens]; C57BL/6 mice, several enzyme forms [Mus musculus]
Natural substrates and products: the enzyme is involved in allergic inflammation, mechanism, overview [Mus musculus, Homo sapiens]
Inhibitors (-): MOL 6131 (developed against mast cell beta-tryptase and studied in ovalbumin-induced allergic airway inflammation) [Homo sapiens]
Localisation: membrane (anchored, gamma-tryptase, i.e. transmembrane tryptase) [Mus musculus, Homo sapiens]; soluble (alpha-, beta-, and delta-tryptase) [Mus musculus, Homo sapiens]
Source tissue: basophil (beta-tryptase) [Mus musculus, Homo sapiens]; lung [Mus musculus, Homo sapiens]; mast cell [Mus musculus, Homo sapiens]; respiratory system [Mus musculus, Homo sapiens]
Subunits: tetramer (structure of enzyme forms, overview) [Mus musculus, Homo sapiens]
Cloning: genetic localization [Mus musculus, Homo sapiens]
Application: drug development (beta-tryptases are the major focus of drug development for therapeutic inhibition) [Homo sapiens]
Names used: alpha-tryptase [Mus musculus, Homo sapiens]; beta-tryptase [Mus musculus, Homo sapiens]; delta-tryptase [Mus musculus, Homo sapiens]; gamma-tryptase [Mus musculus, Homo sapiens]; Mast cell tryptase [Mus musculus, Homo sapiens]; transmembrane tryptase [Mus musculus, Homo sapiens]

Tatler, A.L.; Porte, J.; Knox, A.; Jenkins, G.; Pang, L. Tryptase activates TGFbeta in human airway smooth muscle cells via direct proteolysis (2008), Biochem. Biophys. Res. Commun., 370, 239-242.
Organisms: Homo sapiens
Natural substrates and products: TGFbeta + H2O -> activated TGFbeta + ? (tryptase activates TGFbeta, a key remodelling factor in asthma, in human airway smooth muscle cells via direct proteolysis in a PAR2-independent manner, TGFbeta is produced as a latent complex and the main limiting step in TGFb bioavailability is its activation, overview)
Substrates and products: TGFbeta + H2O -> activated TGFbeta + ? (activation)
Inhibitors (-): FUT175 (a selective tryptase inhibitor); leupeptin
Source tissue: airway smooth muscle; commercial preparation (purified from lung); lung

McGrath, M.E.; Sprengeler, P.A.; Hirschbein, B.; Somoza, J.R.; Lehoux, I.; Janc, J.W.; Gjerstad, E.; Graupe, M.; Estiarte, A.; Venkataramani, C.; Liu, Y.; Yee, R.; Ho, J.D.; Green, M.J.; Lee, C.S.; Liu, L.; Tai, V.; Spencer, J.; Sperandio, D.; Katz, B.A. Structure-guided design of peptide-based tryptase inhibitors (2006), Biochemistry, 45, 5964-5973.
Organisms: Homo sapiens
Inhibitors (-): 1-acetyl-N-[(1S)-1-([5-[4-(2,3-dihydro-1H-inden-2-ylcarbamoyl)benzyl]-1,2,4-oxadiazol-3-yl]carbonyl)-3-pyrrolidin-3-ylpropyl]prolinamide; acetyl [(1S)-5-amino-1-([5-[4-(2,3-dihydro-1H-inden-2-ylcarbamoyl)benzyl]-1,2,4-oxadiazol-3-yl]carbonyl)pentyl]carbamate; benzyl [(1S)-2-(1,3-benzothiazol-2-yl)-1-(1H-indol-2-ylmethyl)-2-oxoethyl]carbamate; benzyl [(1S)-2-(1,3-benzothiazol-2-yl)-2-oxo-1-(1H-pyrrolo[2,3-c]pyridin-2-ylmethyl)ethyl]carbamate; benzyl [(1S)-5-amino-1-(1,3-benzothiazol-2-ylcarbonyl)pentyl]carbamate; benzyl [(1S,3E)-5-amino-1-(1,3-benzothiazol-2-ylcarbonyl)pent-3-en-1-yl]carbamate; methyl [(1S)-1-([5-[4-(2,3-dihydro-1H-inden-2-ylcarbamoyl)benzyl]-1,2,4-oxadiazol-3-yl]carbonyl)-3-pyrrolidin-3-ylpropyl]carbamate; library screening and inhibitor design and synthesis, inhibition mechanism, overview; N-[(1S)-1-([5-[4-(2,3-dihydro-1H-inden-2-ylcarbamoyl)benzyl]-1,2,4-oxadiazol-3-yl]carbonyl)-3-piperidin-4-ylpropyl]-3,4-difluorobenzamide; N-[(1S)-1-([5-[4-(2,3-dihydro-1H-inden-2-ylcarbamoyl)benzyl]-1,2,4-oxadiazol-3-yl]carbonyl)-3-pyrrolidin-3-ylpropyl]-3,4-difluorobenzamide; N-[(1S)-3-azetidin-3-yl-1-([5-[4-(2,3-dihydro-1H-inden-2-ylcarbamoyl)benzyl]-1,2,4-oxadiazol-3-yl]carbonyl)propyl]-3,4-difluorobenzamide; N-[(1S)-5-amino-1-([5-[4-(2,3-dihydro-1H-inden-2-ylcarbamoyl)benzyl]-1,2,4-oxadiazol-3-yl]carbonyl)pentyl]-3,4-difluorobenzamide; prop-2-en-1-yl [(1S)-1-([5-[4-(2,3-dihydro-1H-inden-2-ylcarbamoyl)benzyl]-1,2,4-oxadiazol-3-yl]carbonyl)-3-pyrrolidin-3-ylpropyl]carbamate
Ki: 0.000003 mM for acetyl [(1S)-5-amino-1-([5-[4-(2,3-dihydro-1H-inden-2-ylcarbamoyl)benzyl]-1,2,4-oxadiazol-3-yl]carbonyl)pentyl]carbamate; 0.000004 mM for N-[(1S)-5-amino-1-([5-[4-(2,3-dihydro-1H-inden-2-ylcarbamoyl)benzyl]-1,2,4-oxadiazol-3-yl]carbonyl)pentyl]-3,4-difluorobenzamide; 0.000006 mM for 1-acetyl-N-[(1S)-1-([5-[4-(2,3-dihydro-1H-inden-2-ylcarbamoyl)benzyl]-1,2,4-oxadiazol-3-yl]carbonyl)-3-pyrrolidin-3-ylpropyl]prolinamide; 0.000021 mM for N-[(1S)-1-([5-[4-(2,3-dihydro-1H-inden-2-ylcarbamoyl)benzyl]-1,2,4-oxadiazol-3-yl]carbonyl)-3-pyrrolidin-3-ylpropyl]-3,4-difluorobenzamide; 0.000025 mM for prop-2-en-1-yl [(1S)-1-([5-[4-(2,3-dihydro-1H-inden-2-ylcarbamoyl)benzyl]-1,2,4-oxadiazol-3-yl]carbonyl)-3-pyrrolidin-3-ylpropyl]carbamate; 0.00013 mM for methyl [(1S)-1-([5-[4-(2,3-dihydro-1H-inden-2-ylcarbamoyl)benzyl]-1,2,4-oxadiazol-3-yl]carbonyl)-3-pyrrolidin-3-ylpropyl]carbamate; 0.00045 mM for N-[(1S)-1-([5-[4-(2,3-dihydro-1H-inden-2-ylcarbamoyl)benzyl]-1,2,4-oxadiazol-3-yl]carbonyl)-3-piperidin-4-ylpropyl]-3,4-difluorobenzamide; 0.00059 mM for N-[(1S)-3-azetidin-3-yl-1-([5-[4-(2,3-dihydro-1H-inden-2-ylcarbamoyl)benzyl]-1,2,4-oxadiazol-3-yl]carbonyl)propyl]-3,4-difluorobenzamide; 0.0073 mM for benzyl [(1S)-5-amino-1-(1,3-benzothiazol-2-ylcarbonyl)pentyl]carbamate; 0.012 mM for benzyl [(1S)-2-(1,3-benzothiazol-2-yl)-1-(1H-indol-2-ylmethyl)-2-oxoethyl]carbamate; 0.025 mM for benzyl [(1S,3E)-5-amino-1-(1,3-benzothiazol-2-ylcarbonyl)pent-3-en-1-yl]carbamate; 0.045 mM for benzyl [(1S)-2-(1,3-benzothiazol-2-yl)-2-oxo-1-(1H-pyrrolo[2,3-c]pyridin-2-ylmethyl)ethyl]carbamate
Source tissue: commercial preparation
Crystal structure: beta-tryptase by the hanging drop vapour diffusion, 2 mg/ml protein in 10 mM MES, pH 6.1, and 2 M NaCl mixed with 0.1 M NaOAc, pH 4.6, 0.2 M ammonium sulfate, and 30% PEG 1500, 2-5 days at room temperature, X-ray diffraction structure determination and analysis at 1.6-2.5 A resolution, molecular modeling
Names used: beta-tryptase

Schechter, N.M.; Choi, E.J.; Selwood, T.; McCaslin, D.R. Characterization of three distinct catalytic forms of human tryptase-beta: their interrelationships and relevance (2007), Biochemistry, 46, 9615-9629.
Organisms: Homo sapiens
Protein: three distinct catalytic forms of human tryptase-beta
Substrates and products: alpha2-antiplasmin + H2O -> ? (substrate binding and interaction with the enzyme, overview); D-Ile-Pro-Arg-4-nitroanilide + H2O -> D-Ile-Pro-Arg + 4-nitroaniline; Fibrinogen + H2O -> ?
Activators (+): heparin (is required for stabilization of the enzyme tetramer as a prerequisite for catalytic activity, the enzyme activity is 70fold increased, pH-dependent complex formation and complex structure, overview)
Inhibitors (-): BPTI (irreversible complex formation between protease and serpin)
KM: kinetics and binding constants; 0.062 mM for D-Ile-Pro-Arg-4-nitroanilide (pH 8.0, 25°C, active enzyme tetramer, in presence of heparin and Na+); 0.081 mM for D-Ile-Pro-Arg-4-nitroanilide (pH 6.8, 25°C, active enzyme tetramer, in presence of heparin and Na+)
kcat: 97 s-1 for D-Ile-Pro-Arg-4-nitroanilide (pH 6.8, 25°C, active enzyme tetramer, in presence of heparin and Na+); 170 s-1 for D-Ile-Pro-Arg-4-nitroanilide (pH 8.0, 25°C, active enzyme tetramer, in presence of heparin and Na+)
Subunits: activity of different enzyme conformations, overview; tetramer (a homotetramer of four catalytically active subunits, unless stabilized by heparin or high salt, the active tetramer converts to an inactive state consisting of an inactive-destabilized tetramer that reversibly dissociates to inactive monomers upon dilution, overview)
pH optimum: 6-8.5 (in complex with heparin)
Temperature optimum: 25 °C (assay at)
Stability: heparin stabilizes the active tetramer
Names used: HTbeta; tryptase-beta

Miyazaki, Y.; Kato, Y.; Manabe, T.; Shimada, H.; Mizuno, M.; Egusa, T.; Ohkouchi, M.; Shiromizu, I.; Matsusue, T.; Yamamoto, I. Synthesis and evaluation of 4-substituted benzylamine derivatives as beta-tryptase inhibitors (2006), Bioorg. Med. Chem. Lett., 16, 2986-2990.
Organisms: Homo sapiens
Inhibitors (-): M58539 (i.e. N-[3-[4-(aminomethyl)phenyl]propyl]-N'-[(1-chloronaphthalen-2-yl)sulfanyl]ethane-1,2-diamine, a highly selective inhibitor); N-[3-[4-(aminomethyl)phenyl]propyl]-N'-(1,2,3,4-tetrahydroisoquinolin-7-ylsulfanyl)ethane-1,2-diamine; N-[3-[4-(aminomethyl)phenyl]propyl]-N'-(1-benzothiophen-2-ylsulfanyl)ethane-1,2-diamine; N-[3-[4-(aminomethyl)phenyl]propyl]-N'-(1-benzothiophen-5-ylsulfanyl)ethane-1,2-diamine; N-[3-[4-(aminomethyl)phenyl]propyl]-N'-(2,3-dihydro-1H-inden-5-ylsulfanyl)ethane-1,2-diamine; N-[3-[4-(aminomethyl)phenyl]propyl]-N'-(naphthalen-2-ylsulfanyl)ethane-1,2-diamine; N-[3-[4-(aminomethyl)phenyl]propyl]-N'-(phenylsulfanyl)ethane-1,2-diamine; N-[3-[4-(aminomethyl)phenyl]propyl]-N'-[(2-methyl-1,3-benzothiazol-6-yl)sulfanyl]ethane-1,2-diamine
Ki: 0.000005 mM for M58539; 0.000073 mM for N-[3-[4-(aminomethyl)phenyl]propyl]-N'-(naphthalen-2-ylsulfanyl)ethane-1,2-diamine; 0.00013 mM for N-[3-[4-(aminomethyl)phenyl]propyl]-N'-(1-benzothiophen-2-ylsulfanyl)ethane-1,2-diamine; 0.00019 mM for N-[3-[4-(aminomethyl)phenyl]propyl]-N'-(1,2,3,4-tetrahydroisoquinolin-7-ylsulfanyl)ethane-1,2-diamine; 0.0002 mM for N-[3-[4-(aminomethyl)phenyl]propyl]-N'-(2,3-dihydro-1H-inden-5-ylsulfanyl)ethane-1,2-diamine; 0.00021 mM for N-[3-[4-(aminomethyl)phenyl]propyl]-N'-(1-benzothiophen-5-ylsulfanyl)ethane-1,2-diamine; 0.00027 mM for N-[3-[4-(aminomethyl)phenyl]propyl]-N'-[(2-methyl-1,3-benzothiazol-6-yl)sulfanyl]ethane-1,2-diamine; 0.00076 mM for N-[3-[4-(aminomethyl)phenyl]propyl]-N'-(phenylsulfanyl)ethane-1,2-diamine
Names used: beta-tryptase

Palmer, J.T.; Rydzewski, R.M.; Mendonca, R.V.; Sperandio, D.; Spencer, J.R.; Hirschbein, B.L.; Lohman, J.; Beltman, J.; Nguyen, M.; Liu, L. Design and synthesis of selective keto-1,2,4-oxadiazole-based tryptase inhibitors (2006), Bioorg. Med. Chem. Lett., 16, 3434-3439.
Organisms: Homo sapiens
Inhibitors (-): 1-methylethyl [5-amino-1-[(5-[4-[2-(3,4-dichlorophenyl)ethoxy]benzyl]-1,2,4-oxadiazol-3-yl)carbonyl]pentyl]carbamate; 2-methoxyethyl [5-amino-1-[(5-[4-[2-(3,4-dichlorophenyl)ethoxy]benzyl]-1,2,4-oxadiazol-3-yl)carbonyl]pentyl]carbamate; 3-[5-amino-1-[(5-[4-[2-(3,4-dichlorophenyl)ethoxy]benzyl]-1,2,4-oxadiazol-3-yl)carbonyl]pentyl]-1,1-diethylurea; 3-[5-amino-1-[(5-[4-[2-(3,4-dichlorophenyl)ethoxy]benzyl]-1,2,4-oxadiazol-3-yl)carbonyl]pentyl]-1,1-dimethylurea; ethyl [5-amino-1-[(5-[4-[2-(3,4-dichlorophenyl)ethoxy]benzyl]-1,2,4-oxadiazol-3-yl)carbonyl]pentyl]carbamate; methyl 4'-[3-([(6-chloronaphthalen-2-yl)sulfonyl][2-[(2-hydroxyethyl)(methyl)amino]-2-oxoethyl]amino)-2-oxopiperidin-1-yl]-3'-fluorobiphenyl-2-sulfinate; methyl [5-amino-1-[(5-[4-[2-(3,4-dichlorophenyl)ethoxy]benzyl]-1,2,4-oxadiazol-3-yl)carbonyl]pentyl]carbamate; N-[5-amino-1-[(5-[4-[2-(3,4-dichlorophenyl)ethoxy]benzyl]-1,2,4-oxadiazol-3-yl)carbonyl]pentyl]-2,2,2-trifluoroacetamide; N-[5-amino-1-[(5-[4-[2-(3,4-dichlorophenyl)ethoxy]benzyl]-1,2,4-oxadiazol-3-yl)carbonyl]pentyl]-2,2-dimethylpropanamide; N-[5-amino-1-[(5-[4-[2-(3,4-dichlorophenyl)ethoxy]benzyl]-1,2,4-oxadiazol-3-yl)carbonyl]pentyl]-2,4-difluorobenzamide; N-[5-amino-1-[(5-[4-[2-(3,4-dichlorophenyl)ethoxy]benzyl]-1,2,4-oxadiazol-3-yl)carbonyl]pentyl]-2,5-dimethylfuran-3-carboxamide; N-[5-amino-1-[(5-[4-[2-(3,4-dichlorophenyl)ethoxy]benzyl]-1,2,4-oxadiazol-3-yl)carbonyl]pentyl]-2-fluorobenzamide; N-[5-amino-1-[(5-[4-[2-(3,4-dichlorophenyl)ethoxy]benzyl]-1,2,4-oxadiazol-3-yl)carbonyl]pentyl]-2-methoxyacetamide; N-[5-amino-1-[(5-[4-[2-(3,4-dichlorophenyl)ethoxy]benzyl]-1,2,4-oxadiazol-3-yl)carbonyl]pentyl]-2-methylpropanamide; N-[5-amino-1-[(5-[4-[2-(3,4-dichlorophenyl)ethoxy]benzyl]-1,2,4-oxadiazol-3-yl)carbonyl]pentyl]-3,4-difluorobenzamide; N-[5-amino-1-[(5-[4-[2-(3,4-dichlorophenyl)ethoxy]benzyl]-1,2,4-oxadiazol-3-yl)carbonyl]pentyl]-3-fluorobenzamide; N-[5-amino-1-[(5-[4-[2-(3,4-dichlorophenyl)ethoxy]benzyl]-1,2,4-oxadiazol-3-yl)carbonyl]pentyl]-4-chlorobenzamide; N-[5-amino-1-[(5-[4-[2-(3,4-dichlorophenyl)ethoxy]benzyl]-1,2,4-oxadiazol-3-yl)carbonyl]pentyl]-4-fluorobenzamide; N-[5-amino-1-[(5-[4-[2-(3,4-dichlorophenyl)ethoxy]benzyl]-1,2,4-oxadiazol-3-yl)carbonyl]pentyl]cyclopentanecarboxamide; N-[5-amino-1-[(5-[4-[2-(3,4-dichlorophenyl)ethoxy]benzyl]-1,2,4-oxadiazol-3-yl)carbonyl]pentyl]cyclopropanecarboxamide; N-[5-amino-1-[(5-[4-[2-(3,4-dichlorophenyl)ethoxy]benzyl]-1,2,4-oxadiazol-3-yl)carbonyl]pentyl]furan-2-carboxamide; N-[5-amino-1-[(5-[4-[2-(3,4-dichlorophenyl)ethoxy]benzyl]-1,2,4-oxadiazol-3-yl)carbonyl]pentyl]hexanamide; N-[5-amino-1-[(5-[4-[2-(3,4-dichlorophenyl)ethoxy]benzyl]-1,2,4-oxadiazol-3-yl)carbonyl]pentyl]morpholine-4-carboxamide; N-[5-amino-1-[(5-[4-[2-(3,4-dichlorophenyl)ethoxy]benzyl]-1,2,4-oxadiazol-3-yl)carbonyl]pentyl]piperidine-1-carboxamide; N-[5-amino-1-[(5-[4-[2-(3,4-dichlorophenyl)ethoxy]benzyl]-1,2,4-oxadiazol-3-yl)carbonyl]pentyl]pyrrolidine-1-carboxamide; N-[5-amino-1-[(5-[4-[2-(3,4-dichlorophenyl)ethoxy]benzyl]-1,2,4-oxadiazol-3-yl)carbonyl]pentyl]tetrahydrofuran-3-carboxamide
Ki: 0.0000023 mM for N-[5-amino-1-[(5-[4-[2-(3,4-dichlorophenyl)ethoxy]benzyl]-1,2,4-oxadiazol-3-yl)carbonyl]pentyl]furan-2-carboxamide; 0.0000025 mM for N-[5-amino-1-[(5-[4-[2-(3,4-dichlorophenyl)ethoxy]benzyl]-1,2,4-oxadiazol-3-yl)carbonyl]pentyl]-4-fluorobenzamide; 0.0000029 mM for N-[5-amino-1-[(5-[4-[2-(3,4-dichlorophenyl)ethoxy]benzyl]-1,2,4-oxadiazol-3-yl)carbonyl]pentyl]-2,2,2-trifluoroacetamide; 0.0000033 mM for N-[5-amino-1-[(5-[4-[2-(3,4-dichlorophenyl)ethoxy]benzyl]-1,2,4-oxadiazol-3-yl)carbonyl]pentyl]-2,4-difluorobenzamide; 0.0000037 mM for N-[5-amino-1-[(5-[4-[2-(3,4-dichlorophenyl)ethoxy]benzyl]-1,2,4-oxadiazol-3-yl)carbonyl]pentyl]-2-methoxyacetamide; 0.0000038 mM for N-[5-amino-1-[(5-[4-[2-(3,4-dichlorophenyl)ethoxy]benzyl]-1,2,4-oxadiazol-3-yl)carbonyl]pentyl]-2,2-dimethylpropanamide; 0.0000046 mM for N-[5-amino-1-[(5-[4-[2-(3,4-dichlorophenyl)ethoxy]benzyl]-1,2,4-oxadiazol-3-yl)carbonyl]pentyl]cyclopropanecarboxamide; 0.0000047 mM for ethyl [5-amino-1-[(5-[4-[2-(3,4-dichlorophenyl)ethoxy]benzyl]-1,2,4-oxadiazol-3-yl)carbonyl]pentyl]carbamate; 0.000005 mM for 1-methylethyl [5-amino-1-[(5-[4-[2-(3,4-dichlorophenyl)ethoxy]benzyl]-1,2,4-oxadiazol-3-yl)carbonyl]pentyl]carbamate; 0.000005 mM for 2-methoxyethyl [5-amino-1-[(5-[4-[2-(3,4-dichlorophenyl)ethoxy]benzyl]-1,2,4-oxadiazol-3-yl)carbonyl]pentyl]carbamate; 0.0000057 mM for N-[5-amino-1-[(5-[4-[2-(3,4-dichlorophenyl)ethoxy]benzyl]-1,2,4-oxadiazol-3-yl)carbonyl]pentyl]morpholine-4-carboxamide; 0.0000058 mM for N-[5-amino-1-[(5-[4-[2-(3,4-dichlorophenyl)ethoxy]benzyl]-1,2,4-oxadiazol-3-yl)carbonyl]pentyl]-3-fluorobenzamide; 0.0000062 mM for N-[5-amino-1-[(5-[4-[2-(3,4-dichlorophenyl)ethoxy]benzyl]-1,2,4-oxadiazol-3-yl)carbonyl]pentyl]-2-fluorobenzamide; 0.0000065 mM for N-[5-amino-1-[(5-[4-[2-(3,4-dichlorophenyl)ethoxy]benzyl]-1,2,4-oxadiazol-3-yl)carbonyl]pentyl]cyclopentanecarboxamide; 0.0000066 mM for N-[5-amino-1-[(5-[4-[2-(3,4-dichlorophenyl)ethoxy]benzyl]-1,2,4-oxadiazol-3-yl)carbonyl]pentyl]-4-chlorobenzamide; 0.0000068 mM for N-[5-amino-1-[(5-[4-[2-(3,4-dichlorophenyl)ethoxy]benzyl]-1,2,4-oxadiazol-3-yl)carbonyl]pentyl]-2-methylpropanamide; 0.0000076 mM for N-[5-amino-1-[(5-[4-[2-(3,4-dichlorophenyl)ethoxy]benzyl]-1,2,4-oxadiazol-3-yl)carbonyl]pentyl]-3,4-difluorobenzamide; 0.0000092 mM for N-[5-amino-1-[(5-[4-[2-(3,4-dichlorophenyl)ethoxy]benzyl]-1,2,4-oxadiazol-3-yl)carbonyl]pentyl]piperidine-1-carboxamide; 0.0000096 mM for 3-[5-amino-1-[(5-[4-[2-(3,4-dichlorophenyl)ethoxy]benzyl]-1,2,4-oxadiazol-3-yl)carbonyl]pentyl]-1,1-dimethylurea; 0.0000098 mM for N-[5-amino-1-[(5-[4-[2-(3,4-dichlorophenyl)ethoxy]benzyl]-1,2,4-oxadiazol-3-yl)carbonyl]pentyl]hexanamide; 0.000011 mM for methyl 4'-[3-([(6-chloronaphthalen-2-yl)sulfonyl][2-[(2-hydroxyethyl)(methyl)amino]-2-oxoethyl]amino)-2-oxopiperidin-1-yl]-3'-fluorobiphenyl-2-sulfinate; 0.000017 mM for methyl [5-amino-1-[(5-[4-[2-(3,4-dichlorophenyl)ethoxy]benzyl]-1,2,4-oxadiazol-3-yl)carbonyl]pentyl]carbamate; 0.000018 mM for 3-[5-amino-1-[(5-[4-[2-(3,4-dichlorophenyl)ethoxy]benzyl]-1,2,4-oxadiazol-3-yl)carbonyl]pentyl]-1,1-diethylurea; 0.000022 mM for N-[5-amino-1-[(5-[4-[2-(3,4-dichlorophenyl)ethoxy]benzyl]-1,2,4-oxadiazol-3-yl)carbonyl]pentyl]tetrahydrofuran-3-carboxamide; 0.000032 mM for N-[5-amino-1-[(5-[4-[2-(3,4-dichlorophenyl)ethoxy]benzyl]-1,2,4-oxadiazol-3-yl)carbonyl]pentyl]pyrrolidine-1-carboxamide; 0.000046 mM for N-[5-amino-1-[(5-[4-[2-(3,4-dichlorophenyl)ethoxy]benzyl]-1,2,4-oxadiazol-3-yl)carbonyl]pentyl]-2,5-dimethylfuran-3-carboxamide
Source tissue: mast cell
Names used: Mast cell tryptase

Lee, C.S.; Liu, W.; Sprengeler, P.A.; Somoza, J.R.; Janc, J.W.; Sperandio, D.; Spencer, J.R.; Green, M.J.; McGrath, M.E. Design of novel, potent, and selective human beta-tryptase inhibitors based on alpha-keto-[1,2,4]-oxadiazoles (2006), Bioorg. Med. Chem. Lett., 16, 4036-4040.
Organisms: Homo sapiens
Inhibitors (-): benzyl 4-[(3-[N2-[(benzyloxy)carbonyl]-L-lysyl]-1,2,4-oxadiazol-5-yl)methyl]piperazine-1-carboxylate; benzyl [(1S)-5-amino-1-([5-[4-(2,3-dihydro-1H-inden-2-ylcarbamoyl)benzyl]-1,2,4-oxadiazol-3-yl]carbonyl)pentyl]carbamate; benzyl [(1S)-5-amino-1-([5-[4-(benzylcarbamoyl)benzyl]-1,2,4-oxadiazol-3-yl]carbonyl)pentyl]carbamate; benzyl [(1S)-5-amino-1-([5-[4-(benzyloxy)benzyl]-1,2,4-oxadiazol-3-yl]carbonyl)pentyl]carbamate; benzyl [(1S)-5-amino-1-([5-[4-([2-[3-(trifluoromethyl)phenyl]ethyl]carbamoyl)benzyl]-1,2,4-oxadiazol-3-yl]carbonyl)pentyl]carbamate; benzyl [(1S)-5-amino-1-([5-[4-([2-[4-(trifluoromethyl)phenyl]ethyl]carbamoyl)benzyl]-1,2,4-oxadiazol-3-yl]carbonyl)pentyl]carbamate; benzyl [(1S)-5-amino-1-[(5-[4-[(2-thiophen-2-ylethyl)carbamoyl]benzyl]-1,2,4-oxadiazol-3-yl)carbonyl]pentyl]carbamate; benzyl [(1S)-5-amino-1-[(5-[4-[(3,4-dimethylbenzyl)carbamoyl]benzyl]-1,2,4-oxadiazol-3-yl)carbonyl]pentyl]carbamate; benzyl [(1S)-5-amino-1-[(5-[4-[(3-methylbutyl)carbamoyl]benzyl]-1,2,4-oxadiazol-3-yl)carbonyl]pentyl]carbamate; benzyl [(1S)-5-amino-1-[(5-[4-[(3-phenylpropyl)carbamoyl]benzyl]-1,2,4-oxadiazol-3-yl)carbonyl]pentyl]carbamate; benzyl [(1S)-5-amino-1-[(5-[4-[(4-phenylbutyl)carbamoyl]benzyl]-1,2,4-oxadiazol-3-yl)carbonyl]pentyl]carbamate; benzyl [(1S)-5-amino-1-[(5-[4-[(naphthalen-1-ylmethyl)carbamoyl]benzyl]-1,2,4-oxadiazol-3-yl)carbonyl]pentyl]carbamate; benzyl [(1S)-5-amino-1-[(5-[4-[(naphthalen-2-ylmethyl)carbamoyl]benzyl]-1,2,4-oxadiazol-3-yl)carbonyl]pentyl]carbamate; benzyl [(1S)-5-amino-1-[(5-[[4-(3-phenylpropanoyl)piperazin-1-yl]methyl]-1,2,4-oxadiazol-3-yl)carbonyl]pentyl]carbamate; benzyl [(1S)-5-amino-1-[(5-[[4-(3-phenylpropyl)piperazin-1-yl]methyl]-1,2,4-oxadiazol-3-yl)carbonyl]pentyl]carbamate; benzyl [(1S)-5-amino-1-[(5-[[4-(4-phenylbutanoyl)piperazin-1-yl]methyl]-1,2,4-oxadiazol-3-yl)carbonyl]pentyl]carbamate; benzyl [(1S)-5-amino-1-[(5-[[4-(4-phenylbutyl)piperazin-1-yl]methyl]-1,2,4-oxadiazol-3-yl)carbonyl]pentyl]carbamate; benzyl [(1S)-5-amino-1-[[5-(4-methoxybenzyl)-1,2,4-oxadiazol-3-yl]carbonyl]pentyl]carbamate; benzyl [(1S)-5-amino-1-[[5-(4-[[(2E)-3-phenylprop-2-en-1-yl]carbamoyl]benzyl)-1,2,4-oxadiazol-3-yl]carbonyl]pentyl]carbamate; benzyl [(1S)-5-amino-1-[[5-(4-[[2-(3,4-dichlorophenyl)ethyl]carbamoyl]benzyl)-1,2,4-oxadiazol-3-yl]carbonyl]pentyl]carbamate10n; benzyl [(1S)-5-amino-1-[[5-(4-[[2-(3,5-difluorophenyl)ethyl]carbamoyl]benzyl)-1,2,4-oxadiazol-3-yl]carbonyl]pentyl]carbamate; benzyl [(1S)-5-amino-1-[[5-(4-[[2-(3-chlorophenyl)ethyl]carbamoyl]benzyl)-1,2,4-oxadiazol-3-yl]carbonyl]pentyl]carbamate; benzyl [(1S)-5-amino-1-[[5-(4-[[2-(4-fluorophenoxy)ethyl]carbamoyl]benzyl)-1,2,4-oxadiazol-3-yl]carbonyl]pentyl]carbamate; benzyl [(1S)-5-amino-1-[[5-(4-[[4-(2-fluorobenzyl)piperazin-1-yl]carbonyl]benzyl)-1,2,4-oxadiazol-3-yl]carbonyl]pentyl]carbamate; ethyl [(1S)-5-amino-1-([5-[4-(2,3-dihydro-1H-inden-2-ylcarbamoyl)benzyl]-1,2,4-oxadiazol-3-yl]carbonyl)pentyl]carbamate; ethyl [(1S)-5-amino-1-[[5-(4-[[2-(3-chlorophenyl)ethyl]carbamoyl]benzyl)-1,2,4-oxadiazol-3-yl]carbonyl]pentyl]carbamate; design of potent and selective enzyme inhibitors based on alpha-keto-[1,2,4]-oxadiazoles, overview; N-[(1S)-5-amino-1-[[5-(4-[[2-(3-chlorophenyl)ethyl]carbamoyl]benzyl)-1,2,4-oxadiazol-3-yl]carbonyl]pentyl]-1,3-benzodioxole-5-carboxamide; N-[(1S)-5-amino-1-[[5-(4-[[2-(3-chlorophenyl)ethyl]carbamoyl]benzyl)-1,2,4-oxadiazol-3-yl]carbonyl]pentyl]-3,4-difluorobenzamide; N-[(1S)-5-amino-1-[[5-(4-[[2-(3-chlorophenyl)ethyl]carbamoyl]benzyl)-1,2,4-oxadiazol-3-yl]carbonyl]pentyl]-3,5-difluorobenzamide; N-[(1S)-5-amino-1-[[5-(4-[[2-(3-chlorophenyl)ethyl]carbamoyl]benzyl)-1,2,4-oxadiazol-3-yl]carbonyl]pentyl]-3-fluorobenzamide; N-[(1S)-5-amino-1-[[5-(4-[[2-(3-chlorophenyl)ethyl]carbamoyl]benzyl)-1,2,4-oxadiazol-3-yl]carbonyl]pentyl]-4-chlorobenzamide; N-[(1S)-5-amino-1-[[5-(4-[[2-(3-chlorophenyl)ethyl]carbamoyl]benzyl)-1,2,4-oxadiazol-3-yl]carbonyl]pentyl]-4-fluorobenzamide; N-[2-(3-chlorophenyl)ethyl]-4-([3-[N2-(2,2-dimethylpropanoyl)-L-lysyl]-1,2,4-oxadiazol-5-yl]methyl)benzamide
Ki: 0.0000015 mM for N-[(1S)-5-amino-1-[[5-(4-[[2-(3-chlorophenyl)ethyl]carbamoyl]benzyl)-1,2,4-oxadiazol-3-yl]carbonyl]pentyl]-3,5-difluorobenzamide; 0.0000017 mM for N-[(1S)-5-amino-1-[[5-(4-[[2-(3-chlorophenyl)ethyl]carbamoyl]benzyl)-1,2,4-oxadiazol-3-yl]carbonyl]pentyl]-3-fluorobenzamide; 0.0000017 mM for N-[(1S)-5-amino-1-[[5-(4-[[2-(3-chlorophenyl)ethyl]carbamoyl]benzyl)-1,2,4-oxadiazol-3-yl]carbonyl]pentyl]-3,4-difluorobenzamide; 0.0000018 mM for benzyl [(1S)-5-amino-1-[[5-(4-[[2-(3-chlorophenyl)ethyl]carbamoyl]benzyl)-1,2,4-oxadiazol-3-yl]carbonyl]pentyl]carbamate; 0.0000018 mM for N-[(1S)-5-amino-1-[[5-(4-[[2-(3-chlorophenyl)ethyl]carbamoyl]benzyl)-1,2,4-oxadiazol-3-yl]carbonyl]pentyl]-4-fluorobenzamide; 0.0000019 mM for ethyl [(1S)-5-amino-1-[[5-(4-[[2-(3-chlorophenyl)ethyl]carbamoyl]benzyl)-1,2,4-oxadiazol-3-yl]carbonyl]pentyl]carbamate; 0.0000019 mM for N-[(1S)-5-amino-1-[[5-(4-[[2-(3-chlorophenyl)ethyl]carbamoyl]benzyl)-1,2,4-oxadiazol-3-yl]carbonyl]pentyl]-4-chlorobenzamide; 0.000002 mM for N-[2-(3-chlorophenyl)ethyl]-4-([3-[N2-(2,2-dimethylpropanoyl)-L-lysyl]-1,2,4-oxadiazol-5-yl]methyl)benzamide; 0.0000021 mM for N-[(1S)-5-amino-1-[[5-(4-[[2-(3-chlorophenyl)ethyl]carbamoyl]benzyl)-1,2,4-oxadiazol-3-yl]carbonyl]pentyl]-1,3-benzodioxole-5-carboxamide; 0.0000024 mM for benzyl [(1S)-5-amino-1-[(5-[4-[(2-thiophen-2-ylethyl)carbamoyl]benzyl]-1,2,4-oxadiazol-3-yl)carbonyl]pentyl]carbamate; 0.0000028 mM for ethyl [(1S)-5-amino-1-([5-[4-(2,3-dihydro-1H-inden-2-ylcarbamoyl)benzyl]-1,2,4-oxadiazol-3-yl]carbonyl)pentyl]carbamate; 0.0000029 mM for benzyl [(1S)-5-amino-1-[[5-(4-[[2-(4-fluorophenoxy)ethyl]carbamoyl]benzyl)-1,2,4-oxadiazol-3-yl]carbonyl]pentyl]carbamate; 0.000003 mM for benzyl [(1S)-5-amino-1-[(5-[4-[(3-phenylpropyl)carbamoyl]benzyl]-1,2,4-oxadiazol-3-yl)carbonyl]pentyl]carbamate; 0.0000032 mM for benzyl [(1S)-5-amino-1-[(5-[4-[(3-phenylpropyl)carbamoyl]benzyl]-1,2,4-oxadiazol-3-yl)carbonyl]pentyl]carbamate; 0.0000035 mM for benzyl [(1S)-5-amino-1-[[5-(4-[[2-(3,5-difluorophenyl)ethyl]carbamoyl]benzyl)-1,2,4-oxadiazol-3-yl]carbonyl]pentyl]carbamate; 0.0000036 mM for benzyl [(1S)-5-amino-1-[[5-(4-[[(2E)-3-phenylprop-2-en-1-yl]carbamoyl]benzyl)-1,2,4-oxadiazol-3-yl]carbonyl]pentyl]carbamate; 0.0000037 mM for benzyl [(1S)-5-amino-1-([5-[4-(2,3-dihydro-1H-inden-2-ylcarbamoyl)benzyl]-1,2,4-oxadiazol-3-yl]carbonyl)pentyl]carbamate; 0.0000058 mM for benzyl [(1S)-5-amino-1-[(5-[[4-(4-phenylbutyl)piperazin-1-yl]methyl]-1,2,4-oxadiazol-3-yl)carbonyl]pentyl]carbamate; 0.0000082 mM for benzyl [(1S)-5-amino-1-([5-[4-([2-[3-(trifluoromethyl)phenyl]ethyl]carbamoyl)benzyl]-1,2,4-oxadiazol-3-yl]carbonyl)pentyl]carbamate; 0.0000099 mM for benzyl [(1S)-5-amino-1-[(5-[4-[(3-methylbutyl)carbamoyl]benzyl]-1,2,4-oxadiazol-3-yl)carbonyl]pentyl]carbamate; 0.000011 mM for benzyl [(1S)-5-amino-1-[(5-[[4-(3-phenylpropyl)piperazin-1-yl]methyl]-1,2,4-oxadiazol-3-yl)carbonyl]pentyl]carbamate; 0.000011 mM for benzyl [(1S)-5-amino-1-[(5-[4-[(naphthalen-2-ylmethyl)carbamoyl]benzyl]-1,2,4-oxadiazol-3-yl)carbonyl]pentyl]carbamate; 0.000012 mM for benzyl [(1S)-5-amino-1-([5-[4-(benzyloxy)benzyl]-1,2,4-oxadiazol-3-yl]carbonyl)pentyl]carbamate; 0.000013 mM for benzyl [(1S)-5-amino-1-[(5-[4-[(naphthalen-1-ylmethyl)carbamoyl]benzyl]-1,2,4-oxadiazol-3-yl)carbonyl]pentyl]carbamate; 0.000016 mM for benzyl [(1S)-5-amino-1-[[5-(4-[[2-(3,4-dichlorophenyl)ethyl]carbamoyl]benzyl)-1,2,4-oxadiazol-3-yl]carbonyl]pentyl]carbamate; 0.000034 mM for benzyl [(1S)-5-amino-1-[(5-[[4-(4-phenylbutanoyl)piperazin-1-yl]methyl]-1,2,4-oxadiazol-3-yl)carbonyl]pentyl]carbamate; 0.000037 mM for benzyl [(1S)-5-amino-1-([5-[4-(benzylcarbamoyl)benzyl]-1,2,4-oxadiazol-3-yl]carbonyl)pentyl]carbamate; 0.000039 mM for benzyl [(1S)-5-amino-1-[(5-[4-[(3,4-dimethylbenzyl)carbamoyl]benzyl]-1,2,4-oxadiazol-3-yl)carbonyl]pentyl]carbamate; 0.00006 mM for benzyl [(1S)-5-amino-1-[(5-[4-[(4-phenylbutyl)carbamoyl]benzyl]-1,2,4-oxadiazol-3-yl)carbonyl]pentyl]carbamate; 0.00014 mM for benzyl [(1S)-5-amino-1-[[5-(4-[[4-(2-fluorobenzyl)piperazin-1-yl]carbonyl]benzyl)-1,2,4-oxadiazol-3-yl]carbonyl]pentyl]carbamate
Ki: 0.00022 mM for benzyl [(1S)-5-amino-1-([5-[4-([2-[4-(trifluoromethyl)phenyl]ethyl]carbamoyl)benzyl]-1,2,4-oxadiazol-3-yl]carbonyl)pentyl]carbamate; 0.00023 mM for benzyl [(1S)-5-amino-1-[(5-[[4-(3-phenylpropanoyl)piperazin-1-yl]methyl]-1,2,4-oxadiazol-3-yl)carbonyl]pentyl]carbamate; 0.00047 mM for benzyl 4-[(3-[N2-[(benzyloxy)carbonyl]-L-lysyl]-1,2,4-oxadiazol-5-yl)methyl]piperazine-1-carboxylate; 0.00077 mM for benzyl [(1S)-5-amino-1-[[5-(4-methoxybenzyl)-1,2,4-oxadiazol-3-yl]carbonyl]pentyl]carbamate
Names used: beta-tryptase